# Complement component 4A  (Complement C4-A, C4A, UniProt P0C0L4)

Organism: Homo sapiens

## Function
Non-enzymatic component of C3 and C5 convertases and thus essential for the propagation of the classical complement pathway. Covalently binds to immunoglobulins and immune complexes and enhances the solubilization of immune aggregates and the clearance of IC through CR1 on erythrocytes. C4A isotype is responsible for effective binding to form amide bonds with immune aggregates or protein antigens, while C4B isotype catalyzes the transacylation of the thioester carbonyl group to form ester bonds with carbohydrate antigens.

## Reactions it takes part in
Complement C4 => Complement C4-B + Complement component 4A